Pathway: biotin biosynthesis
Organism: Methylobacterium radiotolerans (strain ATCC 27329 / DSM 1819 / JCM 2831 / NBRC 15690 / NCIMB 10815 / 0-1)

Class: Cofactor biosynthesis

Member: 8-amino-7-oxononanoate synthase, gene Mrad2831_0866, UniProt B1LYP9, EC 2.3.1.47
  6-carboxyhexanoyl-[ACP] + L-alanine + H(+) = (8S)-8-amino-7-oxononanoate + holo-[ACP] + CO2 [RHEA:42288]
  Cofactors: pyridoxal 5'-phosphate

Sub-pathway: biotin from 7,8-diaminononanoate
Step 2 of 2: Biotin synthase, gene bioB (Mrad2831_5067), UniProt B1LV19, EC 2.8.1.6
  (4R,5S)-dethiobiotin + (sulfur carrier)-SH + 2 reduced [2Fe-2S]-[ferredoxin] + 2 S-adenosyl-L-methionine = (sulfur carrier)-H + biotin + 2 5'-deoxyadenosine + 2 L-methionine + 2 oxidized [2Fe-2S]-[ferredoxin] [RHEA:22060]
  Cofactors: [4Fe-4S] cluster, [2Fe-2S] cluster
  Function: Catalyzes the conversion of dethiobiotin (DTB) to biotin by the insertion of a sulfur atom into dethiobiotin via a radical-based mechanism.
  Evidence for the pathway: by sequence model
